Reaction: a ubiquinone + formate = a ubiquinol + CO2
Not balanced or not checked.
Compounds:
- a ubiquinone (MNXM1088977; rheaP:9565)
- formate (MNXM39; chebi:15740), CHO2, charge -1, SMILES [H]C(=O)[O-]
- a ubiquinol (MNXM1088978; rheaP:9566)
- CO2 (MNXM13; chebi:16526), CO2, charge 0, SMILES O=C=O

The same reaction in each source database:
- Rhea: a ubiquinone + formate + H(+) = a ubiquinol + CO2

Names: formate dehydrogenase-N
EC numbers: 1.17.5.3 (formate dehydrogenase-N)
Source identifiers: Rhea 29071
MetaNetX MNXR166567
